glycerol teichoic acid (n=45), linked, D-ala substituted (cpd15668) in ModelSEED biochemistry

formula C326H584N55O304P46R, charge -48, mass 11557.0

Formed in:
- Prenol-45n teichoic acid-alanine substituted + Peptidoglycan polymer (n-1 subunits) <=> H+ + Undecaprenylphosphate + glycerol teichoic acid (n=45), linked, D-ala substituted (rxn10196, EC 3.6.3.40)
Consumed in:
- 0.0145 tcam + 0.453 Peptidoglycan polymer (n subunits) + 0.016 glycerol teichoic acid (n=45), linked, unsubstituted + 0.0112 glycerol teichoic acid (n=45), linked, D-ala substituted + 0.00808 glycerol teichoic acid (n=45), linked, glucose substituted <=> Cell wall of B. subtilis + 0.48828 Peptidoglycan polymer (n-1 subunits) (rxn10198)
- 1.25e-05 tcam + 0.000168 Peptidoglycan polymer (n subunits) + 1.99e-05 glycerol teichoic acid (n=45), linked, unsubstituted + 1.44e-05 glycerol teichoic acid (n=45), linked, D-ala substituted + 1.07e-05 glycerol teichoic acid (n=45), linked, glucose substituted + 0.167 Lipoteichoic acid content <=> 0.000213 Peptidoglycan polymer (n-1 subunits) + Gram positive cell wall (rxn11923)